# Croconazole
KEGG compound C11096

[Properties]
Formula: C18H15ClN2O
Exact mass: 310.0873
Mol weight: 310.7775

[Comment]
Same as: D07752

[Cross-references]
CAS: 77175-51-0
PubChem: 13278
ChEBI: 3920
NIKKAJI: J22.793E
